# scytalone 7,8-hydro-lyase
KEGG reaction R02907

Equation
Scytalone <=> 1,3,8-Naphthalenertriol + H2O

Compounds
- H2O (C00001, H2O)
- Scytalone (C00779, C10H10O4)
- 1,3,8-Naphthalenertriol (C01173, C10H8O3)

Substrate-product pairs
- Scytalone / 1,3,8-Naphthalenertriol (RC00803)

Enzymes
- scytalone dehydratase (EC 4.2.1.94)

Cross-references
- RHEA: 24399
